Organism: Homo sapiens
Source: CORUM
Purification: molecular sieving
Reference: PMID 15316005

Subunits (4):
- POT1 (protection of telomeres 1): Protection of telomeres protein 1
- TERF2 (telomeric repeat binding factor 2): Telomeric repeat-binding factor 2
- TERF2IP (TERF2 interacting protein): Telomeric repeat-binding factor 2-interacting protein 1
- TINF2 (TERF1 interacting nuclear factor 2): TERF1-interacting nuclear factor 2

Complex: TRF2-Rap1 complex II
Functions: DNA binding; nucleus; chromosome organization
